Complex: H4c2-Tacr3 complex
Organism: Rattus norvegicus
Source: CORUM 5.0

Subunits:
- H4c2
- Tacr3